Relations of Homo sapiens NDUFB1 in Recon X, through Pathway Commons
These relations were computed from reaction records, so a cited paper may support only one of the underlying steps.

NDUFB1 catalyses a step that follows the step catalysed by ABAT [PMID 2925663, 7721088, 8155713, 8269919, 8786138, 9417993 and 1 more]; ALDH1B1 [PMID 7180843, 10453733, 11047755, 19185523, 19185524]; ALDH2 [PMID 7180843, 10453733, 11047755, 19185523, 19185524]; ALDH3A2 [PMID 7180843, 10453733, 11047755, 19185523, 19185524]; ALDH7A1 [PMID 7180843, 10453733, 11047755, 19185523, 19185524]; ALDH9A1 [PMID 7180843, 10453733, 11047755, 19185523, 19185524]; CFAP410 [PMID 340460, 2115809, 2923620, 3338458, 7180843, 8401296 and 8 more]; COQ3 [PMID 1965190, 7180843, 7380842, 10777520, 11051212, 19185523 and 1 more]; ENTPD1 [PMID 3081514, 7180843, 19185523, 19185524]; ENTPD3 [PMID 3081514, 7180843, 19185523, 19185524]; ENTPD8 [PMID 3081514, 7180843, 19185523, 19185524]; LEFTY1 [PMID 3597357, 7180843, 9214289, 19185523, 19185524]; MARK1 [PMID 340460, 2115809, 2923620, 3338458, 7180843, 8401296 and 8 more]; PFKL [PMID 340460, 2115809, 2923620, 3338458, 7180843, 8401296 and 8 more]; PFKM [PMID 340460, 2115809, 2923620, 3338458, 7180843, 8401296 and 8 more]; PFKP [PMID 340460, 2115809, 2923620, 3338458, 7180843, 8401296 and 8 more]; PYCR1 [PMID 3597357, 7180843, 9214289, 19185523, 19185524]; PYCR2 [PMID 3597357, 7180843, 9214289, 19185523, 19185524]; PYCR3 [PMID 3597357, 7180843, 9214289, 19185523, 19185524]; VNN1 [PMID 7180843, 10453733, 11047755, 19185523, 19185524]; VNN2 [PMID 7180843, 10453733, 11047755, 19185523, 19185524]; VNN3P [PMID 7180843, 10453733, 11047755, 19185523, 19185524].
NDUFB1 catalyses a step that precedes the step catalysed by ABAT [PMID 2925663, 7721088, 8155713, 8269919, 8786138, 9417993 and 1 more]; ALDH1B1 [PMID 7180843, 10453733, 11047755, 19185523, 19185524]; ALDH2 [PMID 7180843, 10453733, 11047755, 19185523, 19185524]; ALDH3A2 [PMID 7180843, 10453733, 11047755, 19185523, 19185524]; ALDH7A1 [PMID 7180843, 10453733, 11047755, 19185523, 19185524]; ALDH9A1 [PMID 7180843, 10453733, 11047755, 19185523, 19185524]; CFAP410 [PMID 340460, 2115809, 2923620, 3338458, 7180843, 8401296 and 8 more]; ENTPD1 [PMID 3081514, 7180843, 19185523, 19185524]; ENTPD3 [PMID 3081514, 7180843, 19185523, 19185524]; ENTPD8 [PMID 3081514, 7180843, 19185523, 19185524]; LEFTY1 [PMID 3597357, 7180843, 9214289, 19185523, 19185524]; MARK1 [PMID 340460, 2115809, 2923620, 3338458, 7180843, 8401296 and 8 more]; PFKL [PMID 340460, 2115809, 2923620, 3338458, 7180843, 8401296 and 8 more]; PFKM [PMID 340460, 2115809, 2923620, 3338458, 7180843, 8401296 and 8 more]; PFKP [PMID 340460, 2115809, 2923620, 3338458, 7180843, 8401296 and 8 more]; PYCR1 [PMID 3597357, 7180843, 9214289, 19185523, 19185524]; PYCR2 [PMID 3597357, 7180843, 9214289, 19185523, 19185524]; PYCR3 [PMID 3597357, 7180843, 9214289, 19185523, 19185524]; VNN1 [PMID 7180843, 10453733, 11047755, 19185523, 19185524]; VNN2 [PMID 7180843, 10453733, 11047755, 19185523, 19185524]; VNN3P [PMID 7180843, 10453733, 11047755, 19185523, 19185524].
NDUFB1 controls consumption of 4-Aminobutanoate [PMID 2925663, 8155713, 8269919, 8786138, 9417993]; 4-ammoniobutanal [PMID 2925663, 8155713, 8269919, 8786138, 9417993]; coenzyme Q10 [PMID 7180843, 9878551, 11695836, 12231006, 12837546, 14741580 and 5 more].
NDUFB1 controls production of 4-Aminobutanoate [PMID 2925663, 8155713, 8269919, 8786138, 9417993]; 4-ammoniobutanal [PMID 2925663, 8155713, 8269919, 8786138, 9417993]; ubiquinol-10 [PMID 7180843, 19185523, 19185524].
NDUFB1 is in a complex with NDUFA1 [PMID 12611891, 14681455, 16756485, 16828051, 24344204, 30030361]; NDUFA10 [PMID 12611891, 14681455, 16756485, 16828051, 24344204, 30030361]; NDUFA11 [PMID 12611891, 14681455, 16756485, 16828051, 24344204, 30030361]; NDUFA12 [PMID 12611891, 14681455, 16756485, 16828051, 24344204, 30030361]; NDUFA13 [PMID 12611891, 14681455, 16756485, 16828051, 24344204, 30030361]; NDUFA2 [PMID 12611891, 14681455, 16756485, 16828051, 24344204, 30030361]; NDUFA3 [PMID 12611891, 14681455, 16756485, 16828051, 24344204, 30030361]; NDUFA4 [PMID 12611891, 15317750]; NDUFA5 [PMID 12611891, 14681455, 16756485, 16828051, 24344204, 30030361]; NDUFA6 [PMID 12611891, 14681455, 16756485, 16828051, 24344204, 30030361]; NDUFA7 [PMID 12611891, 14681455, 16756485, 16828051, 24344204, 30030361]; NDUFA8 [PMID 12611891, 14681455, 16756485, 16828051, 24344204, 30030361]; NDUFA9 [PMID 12611891, 14681455, 16756485, 16828051, 24344204, 30030361]; NDUFAB1 [PMID 12611891, 14681455, 15317750, 16756485, 16828051, 24344204 and 1 more]; NDUFB10 [PMID 12611891, 14681455, 15317750, 16756485, 16828051, 24344204 and 1 more]; NDUFB2 [PMID 12611891, 14681455, 15317750, 16756485, 16828051, 24344204 and 1 more]; NDUFB3 [PMID 12611891, 14681455, 15317750, 16756485, 16828051, 24344204 and 1 more]; NDUFB4 [PMID 12611891, 14681455, 15317750, 16756485, 16828051, 24344204 and 1 more]; NDUFB5 [PMID 12611891, 14681455, 15317750, 16756485, 16828051, 24344204 and 1 more]; NDUFB6 [PMID 12611891, 14681455, 15317750, 16756485, 16828051, 24344204 and 1 more]; NDUFB7 [PMID 12611891, 14681455, 15317750, 16756485, 16828051, 24344204 and 1 more]; NDUFB8 [PMID 12611891, 14681455, 15317750, 16756485, 16828051, 24344204 and 1 more]; NDUFB9 [PMID 12611891, 14681455, 15317750, 16756485, 16828051, 24344204 and 1 more]; NDUFC1 [PMID 12611891, 14681455, 16756485, 16828051, 24344204, 30030361]; NDUFC2 [PMID 12611891, 14681455, 15317750, 16756485, 16828051, 24344204 and 1 more].
NDUFB1 is in a complex with NDUFS1 [PMID 12611891, 14681455, 16756485, 16828051, 24344204, 30030361]; NDUFS2 [PMID 12611891, 14681455, 16756485, 16828051, 24344204, 30030361]; NDUFS3 [PMID 12611891, 14681455, 16756485, 16828051, 24344204, 30030361]; NDUFS4 [PMID 12611891, 14681455, 16756485, 16828051, 24344204, 30030361]; NDUFS5 [PMID 12611891, 14681455, 16756485, 16828051, 24344204, 30030361]; NDUFS6 [PMID 12611891, 14681455, 16756485, 16828051, 24344204, 30030361]; NDUFS7 [PMID 12611891, 14681455, 16756485, 16828051, 24344204, 30030361]; NDUFS8 [PMID 12611891, 14681455, 16756485, 16828051, 24344204, 30030361]; NDUFV1 [PMID 12611891, 14681455, 16756485, 16828051, 24344204, 30030361]; NDUFV2 [PMID 12611891, 14681455, 16756485, 16828051, 24344204, 30030361]; NDUFV3 [PMID 12611891, 14681455, 16756485, 16828051, 24344204, 30030361]; TUSC3.